hypothetical protein (PA0201)

Organism: Pseudomonas aeruginosa PAO1
Location: Unknown
Specific function: hydrolase activity

Gene Ontology:
Function: hydrolase activity